Relations of Homo sapiens TST in Comparative Toxicogenomics Database, through Pathway Commons
Gene-to-gene relations here were derived automatically, often by joining two papers through a shared chemical. They need not mean that one gene acts on the other.

TST has its expression controlled by INS [PMID 28628672].
TST has its state changed by OGA.
TST is affected by 2,3-dimethoxynaphthalene-1,4-dione [PMID 17547211]; 2-amino-14,16-dimethyloctadecan-3-ol [PMID 32044396]; 3-isobutyl-1-methyl-7H-xanthine [PMID 28628672]; 4,4'-sulfonyldiphenol [PMID 28628672, 34186270]; Bisphenol B [PMID 34186270]; Lactic Acid [PMID 30851411]; Mercury [PMID 17547211]; N(alpha)-methyl-L-tryptophan [PMID 31054353]; N,N,N',N'-tetrakis(2-pyridylmethyl)ethylenediamine [PMID 12756304]; O-methyleugenol [PMID 32234424]; acrolein [PMID 32699268]; aflatoxin B1 [PMID 19770486, 27153756]; all-trans-retinoic acid [PMID 23724009]; alpha-pinene [PMID 32699268]; antimycin A [PMID 33512557]; aristolochic acid A [PMID 33212167]; atrazine [PMID 22378314]; azoxystrobin [PMID 33512557]; benzo[a]pyrene [PMID 22228805, 32234424]; benzo[e]pyrene [PMID 30157460]; bisphenol A [PMID 25047013, 30951980, 32145629, 33221593, 34186270, 34947998 and 1 more]; bisphenol F [PMID 34186270]; cisplatin [PMID 27392435]; cobalt dichloride [PMID 19320972, 19376846, 24386269]; copper(II) sulfate [PMID 19549813].
TST is affected by cyclosporin A [PMID 20106945, 25562108, 27989131]; cytarabine [PMID 21198554]; deguelin [PMID 33512557]; dexamethasone [PMID 25047013, 28628672]; dioxygen [PMID 24236059]; enzyme inhibitor [PMID 23301498]; ethyl methanesulfonate [PMID 23649840]; fenpyroximate [PMID 33512557]; hydralazine [PMID 17183730]; indometacin [PMID 28628672]; iron dichloride [PMID 35984750]; isotretinoin [PMID 20436886]; ivermectin [PMID 32959892]; menadione [PMID 20044591]; methapyrilene [PMID 30157460]; nickel dichloride [PMID 17547211]; ozone [PMID 32699268]; paracetamol [PMID 25704631, 29067470]; perfluorooctanoic acid [PMID 26879310]; picoxystrobin [PMID 33512557]; pyrimidifen [PMID 33512557]; quercetin [PMID 21632981]; rotenone [PMID 33512557]; silicon dioxide [PMID 25895662]; sodium arsenite [PMID 12760830, 22714537].
TST is affected by tebufenpyrad [PMID 33512557]; temozolomide [PMID 31758290]; thapsigargin [PMID 22378314]; trichostatin A [PMID 28542535]; valproic acid [PMID 17183730, 17292431, 25979313]; volatile organic compound [PMID 32699268].